Organism: Staphylococcus aureus subsp. aureus N315
Source: RegPrecise 3
Regulator type: RNA regulatory element
Size: 1 genes in 1 operons
Method: comparative genomics reconstruction; positions are relative to the first gene's start codon

Regulated operons:
Operon serS
  Element: TTGTTCGTAGGACAA... at -299 (score 97.2)
  serS (SA0009): Seryl-tRNA synthetase (EC 6.1.1.11)

Regulon: T-box(Ser) regulon
Biological process: Amino acid metabolism
Effector: Ser-tRNA
Regulator family: RF00230
Regulog: T-box(Ser) - Staphylococcaceae
